Reaction: citrate [side 1] + 3 Na(+) [side 2] = citrate [side 2] + 3 Na(+) [side 1]
Mass and charge balanced. Transport between compartments.
Compounds:
- citrate (MNXM1107752; chebi:16947), C6H5O7, charge -3, SMILES O=C([O-])CC(O)(CC(=O)[O-])C(=O)[O-]
- Na(+) (MNXM27; chebi:29101), Na, charge 1, SMILES [Na+]

The same reaction in each source database:
- SABIO-RK: 3 Na+ [outside] + Citrate [inside] <=> 3 Na+ [inside] + Citrate [outside]

Names: 15520

Source identifiers: SABIO-RK 15520#2
MetaNetX MNXR194954
